Pathway figure: Adipose tissue insulin sensitivity and macrophage recruitment
Paper: Adipose tissue insulin sensitivity and macrophage recruitment. Carrie E McCurdy, et al. Adipocyte. 2013 Jul 1;2(3):135-142. PMC3756101
Automatic matches of the figure's words to Homo sapiens gene names (unchecked): PIK3R1, PIK3R4, PIK3R6, RELB, PIK3CB, PIK3R5, NFKB2, PIK3CA, PIK3R3, RELA, REL, NFKB1, PIK3CG, PIK3CD, SIRT1

Caption: Figure 2. PI3K coordinates metabolic control and inflammatory signaling. Our proposed model for PI3K mediated signaling in obesity postulates that increased expression of the class IA regulatory subunits, p50α and p55α, inhibits insulin-stimulated PI3K activity for glucose uptake and suppression of lipolysis causing adipocyte insulin resistance. Concomitantly, reduced PI3K activity enhances activation of nuclear factor κB (NFκB) to promote inflammatory cytokine secretion in adipocytes and increased secretion of adhesion molecules in the vascular endothelial cells. Combined, these signals promote adipose tissue recruitment and pro-inflammatory activation of macrophage causing a feed forward cycle that leads to infiltration of additional macrophages into adipose tissue. This results in the exacerbation of the inflammatory state and systemic insulin resistance.
